References for The Slow Voltage-gated K+ Channel Accessory Protein (MinK) Family (TC 8.A.10)

and Abbott GW. (2015). The KCNE2 K(+) channel regulatory subunit: Ubiquitous influence, complex pathobiology. Gene. 569(2):162-72.
and Abbott GW. (2016). KCNE1 and KCNE3: The yin and yang of voltage-gated K(+) channel regulation. Gene. 576(1 Pt 1):1-13.
Abbott, G.W. (2016). Regulation of human cardiac potassium channels by full-length KCNE3 and KCNE4. Sci Rep 6: 38412.
Abbott, G.W., B. Ramesh, and S.K. Srai. (2008). Secondary structure of the MiRP1 (KCNE2) potassium channel ancillary subunit. Protein Pept Lett 15: 63-75.
Angelo, K., T. Jespersen, M. Grunnet, M.S. Nielsen, D.A. Klaerke, and S.P. Olesen. (2002). KCNE5 induces time- and voltage-dependent modulation of the KCNQ1 current. Biophys. J. 83: 1997-2006.
Asare, I.K., A.P. Galende, A.B. Garcia, M.F. Cruz, A.C.M. Moura, C.C. Campbell, M. Scheyer, J.P. Alao, S. Alston, A.N. Kravats, C.R. Sanders, G.A. Lorigan, and I.D. Sahu. (2022). Investigating Structural Dynamics of KCNE3 in Different Membrane Environments Using Molecular Dynamics Simulations. Membranes (Basel) 12:.
Barro-Soria, R., R. Ramentol, S.I. Liin, M.E. Perez, R.S. Kass, and H.P. Larsson. (2017). KCNE1 and KCNE3 modulate KCNQ1 channels by affecting different gating transitions. Proc. Natl. Acad. Sci. USA 114: E7367-E7376.
Bas, T., G.Y. Gao, A. Lvov, K.D. Chandrasekhar, R. Gilmore, and W.R. Kobertz. (2011). Post-translational N-glycosylation of type I transmembrane KCNE1 peptides: implications for membrane protein biogenesis and disease. J. Biol. Chem. 286: 28150-28159.
Bates, A., I. Miller, E.M. Travis, I.D. Sahu, A. Morris, R.M. McCarrick, C. Dabney-Smith, and G.A. Lorigan. (2025). The Expression, Purification, Spectroscopic Characterization, and Membrane Topology Classification of KCNE4 from Recombinant. J Phys Chem B 129: 228-237.
Ben-Mahmoud, A., V. Gupta, A. Abdelaleem, R. Thompson, A. Aden, H. Mbarek, C. Saad, M. Tolefat, F. Alshaban, L.W. Stanton, and H.G. Kim. (2024). Genome Sequencing Identifies 13 Novel Candidate Risk Genes for Autism Spectrum Disorder in a Qatari Cohort. Int J Mol Sci 25:.
Campbell, C., F.D.M. Faleel, M.W. Scheyer, S. Haralu, P.L. Williams, W.D. Carbo, A.S. Wilson-Taylor, N.H. Patel, C.R. Sanders, G.A. Lorigan, and I.D. Sahu. (2022). Comparing the structural dynamics of the human KCNE3 in reconstituted micelle and lipid bilayered vesicle environments. Biochim. Biophys. Acta. Biomembr 1864: 183974.
Chandrasekhar, K.D., T. Bas, and W.R. Kobertz. (2006). KCNE1 subunits require co-assembly with K+ channels for efficient trafficking and cell surface expression. J. Biol. Chem. 281: 40015-40023.
Coetzee, W.A., Y. Amalillo, J. Chiu, A. Chow, D. Lau, T. McCormack, H. Moreno, M.S. Nadal, A. Ozaita, D. Pountney, M. Saganich, E. Vega-Saenz de Miera, and B. Rudy (1999). Molecular diversity of K+ channels. Ann. N.Y. Acad. Sci USA 868: 233-285.
Coey, A.T., I.D. Sahu, T.S. Gunasekera, K.R. Troxel, J.M. Hawn, M.S. Swartz, M.R. Wickenheiser, R.J. Reid, R.C. Welch, C.G. Vanoye, C. Kang, C.R. Sanders, and G.A. Lorigan. (2011). Reconstitution of KCNE1 into lipid bilayers: comparing the structural, dynamic, and activity differences in micelle and vesicle environments. Biochemistry 50: 10851-10859.
David, J.P., J.I. Stas, N. Schmitt, and E. Bocksteins. (2015). Auxiliary KCNE subunits modulate both homotetrameric Kv2.1 and heterotetrameric Kv2.1/Kv6.4 channels. Sci Rep 5: 12813.
Doi, K., T. Sato, T. Kuramasu, H. Hibino, T. Kitahara, A. Horii, N. Matsushiro, Y. Fuse, and T. Kubo. (2005). Ménière''s disease is associated with single nucleotide polymorphisms in the human potassium channel genes, KCNE1 and KCNE3. ORL J Otorhinolaryngol Relat Spec 67: 289-293.
Eldstrom, J. and D. Fedida. (2011). The voltage-gated channel accessory protein KCNE2: multiple ion channel partners, multiple ways to long QT syndrome. Expert Rev Mol Med 13: e38.
Fenyves, B.G., A. Arnold, V.G. Gharat, C. Haab, K. Tishinov, F. Peter, D. de Quervain, A. Papassotiropoulos, and A. Stetak. (2020). Dual Role of an mps-2/KCNE-Dependent Pathway in Long-Term Memory and Age-Dependent Memory Decline. Curr. Biol. [Epub: Ahead of Print]
Haworth, A.S. and W.J. Brackenbury. (2019). Emerging roles for multifunctional ion channel auxiliary subunits in cancer. Cell Calcium 80: 125-140. [Epub: Ahead of Print]
Heitzmann, D., V. Koren, M. Wagner, C. Sterner, M. Reichold, I. Tegtmeier, T. Volk, and R. Warth. (2007). KCNE beta subunits determine pH sensitivity of KCNQ1 potassium channels. Cell Physiol Biochem 19: 21-32.
Honoré, E., B. Attali, G. Romey, C. Heurteaux, P. Ricard, F. Lesage, M. Lazdunski, and J. Barhanin. (1991). Cloning, expression, pharmacology and regulation of a delayed rectifier K+ channel in mouse heart. EMBO. J. 10: 2805-2811.
Kasuya, G., B. Zempo, Y. Yamamoto, K. Ryu, F. Ono, and K. Nakajo. (2024). Identification of KCNE6, a new member of the KCNE family of potassium channel auxiliary subunits. Commun Biol 7: 1662.
Kroncke, B.M., W.D. Van Horn, J. Smith, C. Kang, R.C. Welch, Y. Song, D.P. Nannemann, K.C. Taylor, N.J. Sisco, A.L. George, Jr, J. Meiler, C.G. Vanoye, and C.R. Sanders. (2016). Structural basis for KCNE3 modulation of potassium recycling in epithelia. Sci Adv 2: e1501228.
Kuenze, G., C.G. Vanoye, R.R. Desai, S. Adusumilli, K.R. Brewer, H. Woods, E.F. McDonald, C.R. Sanders, A.L. George, Jr, and J. Meiler. (2020). Allosteric mechanism for KCNE1 modulation of KCNQ1 potassium channel activation. Elife 9:.
Law, C.L. and C.R. Sanders. (2019). NMR resonance assignments and secondary structure of a mutant form of the human KCNE1 channel accessory protein that exhibits KCNE3-like function. Biomol NMR Assign. [Epub: Ahead of Print]
Lee, S.M., J. Baik, D. Nguyen, V. Nguyen, S. Liu, Z. Hu, and G.W. Abbott. (2017). Kcne2 deletion impairs insulin secretion and causes type 2 diabetes mellitus. FASEB J. [Epub: Ahead of Print]
Li, P., H. Liu, C. Lai, P. Sun, W. Zeng, F. Wu, L. Zhang, S. Wang, C. Tian, and J. Ding. (2014). Differential Modulations of KCNQ1 by Auxiliary Proteins KCNE1 and KCNE2. Sci Rep 4: 4973.
Liu L., Hayashi K., Kaneda T., Ino H., Fujino N., Uchiyama K., Konno T., Tsuda T., Kawashiri MA., Ueda K., Higashikata T., Shuai W., Kupershmidt S., Higashida H. and Yamagishi M. (2013). A novel mutation in the transmembrane nonpore region of the KCNH2 gene causes severe clinical manifestations of long QT syndrome. Heart Rhythm. 10(1):61-7.
Lundquist, A.L., C.L. Turner, L.Y. Ballester, and A.L. George, Jr. (2006). Expression and transcriptional control of human KCNE genes. Genomics 87: 119-128.
Lundquist, A.L., L.J. Manderfield, C.G. Vanoye, C.S. Rogers, B.S. Donahue, P.A. Chang, D.C. Drinkwater, K.T. Murray, and A.L. George, Jr. (2005). Expression of multiple KCNE genes in human heart may enable variable modulation of IKs. J Mol. Cell Cardiol 38: 277-287.
Lvov, A., S.D. Gage, V.M. Berrios, and W.R. Kobertz. (2010). Identification of a protein-protein interaction between KCNE1 and the activation gate machinery of KCNQ1. J Gen Physiol 135: 607-618.
Mangubat, E.Z., T.-T. Tseng, and E. Jakobsson. (2003). Phylogenetic analyses of potassium channel auxiliary subunits. J. Mol. Microbiol. Biotechnol. (in press).
Mashanov, G.I., M. Nobles, S.C. Harmer, J.E. Molloy, and A. Tinker. (2010). Direct observation of individual KCNQ1 potassium channels reveals their distinctive diffusive behavior. J. Biol. Chem. 285: 3664-3675.
McCrossan, Z.A. and G.W. Abbott. (2004). The MinK-related peptides. Neuropharmacology 47: 787-821.
McCrossan, Z.A., A. Lewis, G. Panaghie, P.N. Jordan, D.J. Christini, D.J. Lerner, and G.W. Abbott. (2003). MinK-related peptide 2 modulates Kv2.1 and Kv3.1 potassium channels in mammalian brain. J. Neurosci. 23: 8077-8091.
McCrossan, Z.A., T.K. Roepke, A. Lewis, G. Panaghie, and G.W. Abbott. (2009). Regulation of the Kv2.1 potassium channel by MinK and MiRP1. J. Membr. Biol. 228: 1-14.
Morin, T.J. and W.R. Kobertz. (2008). Counting membrane-embedded KCNE β-subunits in functioning K+ channel complexes. Proc. Natl. Acad. Sci. USA 105: 1478-1482.
O'Mahony, F., R. Alzamora, V. Betts, F. LaPaix, D. Carter, M. Irnaten, and B.J. Harvey. (2007). Female gender-specific inhibition of KCNQ1 channels and chloride secretion by 17β-estradiol in rat distal colonic crypts. J. Biol. Chem. 282: 24563-24573.
Preston, P., L. Wartosch, D. Günzel, M. Fromm, P. Kongsuphol, J. Ousingsawat, K. Kunzelmann, J. Barhanin, R. Warth, and T.J. Jentsch. (2010). Disruption of the K+ channel β-subunit KCNE3 reveals an important role in intestinal and tracheal Cl- transport. J. Biol. Chem. 285: 7165-7175.
Roepke, T.K., Anantharam, A., Kirchhoff, P., Busque, S.M., Young, J.B., Geibel, J.P., Lerner, D.J., and Abbott, G.W. (2006). The KCNE2 potassium channel ancillary subunit is essential for gastric acid secretion. J. Biol. Chem. 281: 23740-23747.
Romey, G., B. Attali, C. Chouabe, I. Abitbol, E. Guillemare, J. Barhanin, and M. Lazdunski. (1997). Molecular mechanism and functional significance of the MinK control of the KvLQT1 channel activity. J. Biol. Chem. 272: 16713-16716.
Sahu, I.D., A.F. Craig, M.M. Dunagan, K.R. Troxel, R. Zhang, A.G. Meiberg, C.N. Harmon, R.M. McCarrick, B.M. Kroncke, C.R. Sanders, and G.A. Lorigan. (2015). Probing Structural Dynamics and Topology of the KCNE1 Membrane Protein in Lipid Bilayers via Site-Directed Spin Labeling and Electron Paramagnetic Resonance Spectroscopy. Biochemistry 54: 6402-6412.
Sand, P.G., A. Luettich, T. Kleinjung, G. Hajak, and B. Langguth. (2010). An Examination of KCNE1 Mutations and Common Variants in Chronic Tinnitus. Genes (Basel) 1: 23-37.
Schroeder, B.C., S. Waldegger, S. Fehr, M. Bleich, R. Warth, R. Greger, and T.J. Jentsch. (2000). A constitutively open potassium channel formed by KCNQ1 and KCNE3. Nature 403: 196-199.
Strutz-Seebohm, N., M. Pusch, S. Wolf, R. Stoll, D. Tapken, K. Gerwert, B. Attali, and G. Seebohm. (2011). Structural basis of slow activation gating in the cardiac I Ks channel complex. Cell Physiol Biochem 27: 443-452.
Sun, J., Y. Ding, Q. Zhou, P. Kalds, J. Han, K. Zhang, Y. Wei, W. Wu, X. Wang, and W. Zheng. (2024). KCNE4 is a crucial host factor for Orf virus infection by mediating viral entry. Virol J 21: 181.
Tai, K.-K., K.-W. Wang, and S.A.N. Goldstein. (1997). MinK potassium channels are heteromultimeric complexes. J. Biol. Chem. 272: 1654-1658.
Tapper, A.R. and A.L. George, Jr. (2001). Location and orientation of minK within the IKs potassium channel complex. J. Biol. Chem. 276: 38249-38254.
Wang W., Kim HJ., Lee JH., Wong V., Sihn CR., Lv P., Perez Flores MC., Mousavi-Nik A., Doyle KJ., Xu Y. and Yamoah EN. (2014). Functional significance of K+ channel beta-subunit KCNE3 in auditory neurons. J Biol Chem. 289(24):16802-13.
Westhoff, M., C.I. Murray, J. Eldstrom, and D. Fedida. (2017). Photo-Cross-Linking of IKs Demonstrates State-Dependent Interactions between KCNE1 and KCNQ1. Biophys. J. 113: 415-425.
Zheng, R., K. Thompson, E. Obeng-Gyimah, D. Alessi, J. Chen, H. Cheng, and T.V. McDonald. (2010). Analysis of the interactions between the C-terminal cytoplasmic domains of KCNQ1 and KCNE1 channel subunits. Biochem. J. 428: 75-84.
Zhou, L., C. Köhncke, Z. Hu, T.K. Roepke, and G.W. Abbott. (2019). The KCNE2 potassium channel β subunit is required for normal lung function and resilience to ischemia and reperfusion injury. FASEB J. fj201802519R. [Epub: Ahead of Print]